Pathway figure: FLT3-ITD signaling leads to genomic instability that can be reduced with the use of PARP inhibitors
Paper: Partnering with PARP inhibitors in acute myeloid leukemia with FLT3-ITD. Anna J. Dellomo, et al. Cancer Lett. ;454:171-178. PMC6528833, F5
Text mining of the figure suggests these Mus musculus genes: Myc, Parp1, Lig3, Arp

Caption: FLT3-ITD signaling leads to genomic instability that can be reduced with the use of PARP inhibitors. FLT3-ITD signaling leads to downstream upregulation of ligase III (Lig3) and PARP1, key factors in the highly error-prone ALT NHEJ repair pathway. In combination with upregulated reactive oxygen species (ROS), this leads to large genetic aberrations including chromosomal rearrangements and deletions. In turn, these changes make these cells more prone to developing genetic alterations that may cause disease progression and drug resistance (A). The use of PARP inhibitors in these cells can reduce ALT NHEJ and thereby decrease genomic instability, disease progression and drug resistance (B).
